Advances of Glycometabolism Engineering in Chinese Hamster Ovary Cells
Advances of Glycometabolism Engineering in Chinese Hamster Ovary Cells. Huan-Yu Zhang, et al. Front Bioeng Biotechnol. 2021;9:774175. PMC8675083, F1

A profile of the GOIs’ sites in the glucose metabolism pathway of CHO cells. To better demonstrate the relationship between the target genes of metabolic engineering and the glucose metabolism pathway in CHO cells, an illustration is presented. The GOIs which are overexpressed have been marked with “+,” and the others which are down-expressed via siRNA have been marked with “−.” All the GOIs are indicated using background of colorful circles, and the metabolic pathways are marked as an axis below the figure.
